One subsystem of Koduru2022 - Lactobacillus casei BL23 (BioModels MODEL2210190002), a genome-scale metabolic model of Lacticaseibacillus casei BL23: 138 reactions and 68 genes.

- AMP + ATP <-> 2 ADP in the cytoplasm. adenylate kinase (EC 2.7.4.3), encoded by COBRAProtein65 [LCABL_RS12935].
- AMP + Inorganic triphosphate <-> ADP + Diphosphate in the cytoplasm. adenylate kinase (Inorganic triphosphate) (EC 2.7.4.3), encoded by COBRAProtein65 [LCABL_RS12935].
- 2 ATP + L-Glutamine + H2O + Bicarbonate -> 2 ADP + Carbamoyl phosphate + L-Glutamate + 2 H+ + Phosphate in the cytoplasm. carbamoyl-phosphate synthase (glutamine-hydrolysing) (EC 6.3.5.5), encoded by COBRAProtein123 [LCABL_RS08180] and COBRAProtein124 [LCABL_RS08185].
- Cytosine + H2O + H+ -> Ammonium + Uracil in the cytoplasm. Cytosine deaminase (EC 3.5.4.1), encoded by COBRAProtein62 [LCABL_RS11935].
- 5-Phospho-alpha-D-ribose 1-diphosphate + Uracil -> Diphosphate + UMP in the cytoplasm. uracil phosphoribosyltransferase (EC 2.4.2.9), encoded by COBRAProtein529 [LCABL_RS06770] or COBRAProtein530 [LCABL_RS08205] or COBRAProtein531 [LCABL_RS09595].
- ATP + UMP -> ADP + UDP in the cytoplasm. uridylate kinase (UMP) (EC 2.7.4.9), encoded by COBRAProtein533 [LCABL_RS08785].
- Uridine + UTP <-> H+ + UDP + UMP in the cytoplasm. UTP uridine 5 phosphotransferase, encoded by COBRAProtein646 [LCABL_RS09220].
- dATP + Uridine <-> dADP + H+ + UMP in the cytoplasm. dATP uridine 5 phosphotransferase, encoded by COBRAProtein646 [LCABL_RS09220].
- ATP + dAMP <-> ADP + dADP in the cytoplasm. deoxyadenylate kinase (EC 2.7.4.11), encoded by COBRAProtein65 [LCABL_RS12935].
- dATP + GMP <-> dADP + GDP in the cytoplasm. guanylate kinase (GMP:dATP) (EC 2.7.4.8), encoded by COBRAProtein253 [LCABL_RS09010] or COBRAProtein254 [LCABL_RS10695].
- ATP + dADP <-> ADP + dATP in the cytoplasm. nucleoside-diphosphate kinase (ATP:dADP) (EC 2.7.4.6), encoded by COBRAProtein388 [LCABL_RS04015].
- dATP + H2O -> dAMP + H+ + Diphosphate in the cytoplasm. Nucleoside triphosphate pyrophosphorylase (datp) (EC 3.6.1.19), encoded by COBRAProtein398 [LCABL_RS11285] or COBRAProtein397 [LCABL_RS07635].
- dAMP + H2O -> Deoxyadenosine + Phosphate in the cytoplasm. 2'-Deoxyadenosine 5'-monophosphate phosphohydrolase (EC 3.1.3.5, 3.1.3.89), encoded by COBRAProtein474 [LCABL_RS04315].
- ATP + Deoxyadenosine -> ADP + dAMP + H+ in the cytoplasm. deoxyadenosine kinase (EC 2.7.1.76), encoded by COBRAProtein158 [LCABL_RS06985].
- Deoxyadenosine + H2O + H+ -> Deoxyinosine + Ammonium in the cytoplasm. Deoxyadenosine deaminase (EC 3.5.4.4), encoded by COBRAProtein575 [LCABL_RS11640] or COBRAProtein574 [LCABL_RS06650].
- ATP + Deoxyinosine -> ADP + dIMP in the cytoplasm. deoxyinosine kinase (EC 2.7.1.76), encoded by COBRAProtein158 [LCABL_RS06985].
- dITP + H2O <-> dIMP + Diphosphate in the cytoplasm. 2'-Deoxyinosine-5'-triphosphate pyrophosphohydrolase (EC 3.6.1.19), encoded by COBRAProtein398 [LCABL_RS11285] or COBRAProtein397 [LCABL_RS07635].
- Deoxyinosine + Phosphate <-> 2-Deoxy-D-ribose 1-phosphate + Hypoxanthine in the cytoplasm. purine-nucleoside phosphorylase (Deoxyinosine) (EC 2.4.2.1, 2.4.2.4), encoded by COBRAProtein648 [LCABL_RS12340].
- Deoxyuridine + Phosphate <-> 2-Deoxy-D-ribose 1-phosphate + Uracil in the cytoplasm. purine nucleoside phosphatase deoxyuridine (EC 2.4.2.1, 2.4.2.2, 2.4.2.3), encoded by COBRAProtein648 [LCABL_RS12340].
- 2-Deoxy-D-ribose 1-phosphate <-> 2-Deoxy-D-ribose 5-phosphate in the cytoplasm. phosphopentomutase deoxyribose (EC 5.4.2.7), encoded by COBRAProtein623 [LCABL_RS01360].
- Phosphate + Thymidine <-> 2-Deoxy-D-ribose 1-phosphate + Thymine in the cytoplasm. thymidine phosphorylase (EC 2.4.2.2, 2.4.2.4), encoded by COBRAProtein475 [LCABL_RS11635].
- Deoxyadenosine + Phosphate <-> 2-Deoxy-D-ribose 1-phosphate + Adenine in the cytoplasm. purine-nucleoside phosphorylase (Deoxyadenosine) (EC 2.4.2.1), encoded by COBRAProtein648 [LCABL_RS12340].
- Deoxyguanosine + Phosphate <-> 2-Deoxy-D-ribose 1-phosphate + Guanine in the cytoplasm. purine-nucleoside phosphorylase (Deoxyguanosine) (EC 2.4.2.1, 2.4.2.4), encoded by COBRAProtein648 [LCABL_RS12340].
- Guanine + 5-Phospho-alpha-D-ribose 1-diphosphate -> GMP + Diphosphate in the cytoplasm. guanine phosphoribosyltransferase (EC 2.4.2.8), encoded by COBRAProtein308 [LCABL_RS13215].
- ATP + GMP <-> ADP + GDP in the cytoplasm. guanylate kinase (GMP:ATP) (EC 2.7.4.8), encoded by COBRAProtein253 [LCABL_RS09010] or COBRAProtein254 [LCABL_RS10695].
- GMP + 2 H+ + Nicotinamide adenine dinucleotide phosphate - reduced -> IMP + Nicotinamide adenine dinucleotide phosphate + Ammonium in the cytoplasm. GMP reductase (EC 1.7.1.7), encoded by COBRAProtein297 [LCABL_RS05050].
- L-Aspartate + GTP + IMP -> N6-(1,2-Dicarboxyethyl)-AMP + GDP + 2 H+ + Phosphate in the cytoplasm. adenylosuccinate synthetase (EC 6.3.4.4), encoded by COBRAProtein75 [LCABL_RS00575].
- N6-(1,2-Dicarboxyethyl)-AMP -> AMP + Fumarate in the cytoplasm. adenylosuccinate lyase (EC 4.3.2.2), encoded by COBRAProtein74 [LCABL_RS06300].
- (S)-Dihydroorotate + Fumarate <-> Orotate + Succinate in the cytoplasm. (S)-dihydroorotate:fumarate oxidoreductase (EC 1.3.98.1), encoded by COBRAProtein180 [LCABL_RS08175].
- (S)-Dihydroorotate + Nicotinamide adenine dinucleotide <-> H+ + Nicotinamide adenine dinucleotide - reduced + Orotate in the cytoplasm. dihydoorotic acid dehydrogenase (NAD) (EC 1.3.1.14), encoded by COBRAProtein180 [LCABL_RS08175] or COBRAProtein179 [LCABL_RS04995].
- Orotidine 5'-phosphate + Diphosphate <-> Orotate + 5-Phospho-alpha-D-ribose 1-diphosphate in the cytoplasm. orotate phosphoribosyltransferase (EC 2.4.2.10), encoded by COBRAProtein404 [LCABL_RS08165].
- (S)-Dihydroorotate + O2 <-> Hydrogen peroxide + Orotate in the cytoplasm. Dihydoorotic acid dehydrogenase (EC 1.3.3.1), encoded by COBRAProtein180 [LCABL_RS08175].
- Adenine + 5-Phospho-alpha-D-ribose 1-diphosphate -> AMP + Diphosphate in the cytoplasm. adenine phosphoribosyltransferase (EC 2.4.2.7), encoded by COBRAProtein72 [LCABL_RS08655].
- L-Glutamine + H2O + 5-Phospho-alpha-D-ribose 1-diphosphate -> L-Glutamate + Diphosphate + 5-Phospho-beta-D-ribosylamine in the cytoplasm. glutamine phosphoribosyldiphosphate amidotransferase (EC 2.4.2.14), encoded by COBRAProtein283 [LCABL_RS09620].
- ATP + Glycine + 5-Phospho-beta-D-ribosylamine -> ADP + N1-(5-Phospho-D-ribosyl)glycinamide + H+ + Phosphate in the cytoplasm. phosphoribosylglycinamide synthetase (EC 6.3.4.13), encoded by COBRAProtein447 [LCABL_RS09600].
- Hypoxanthine + 5-Phospho-alpha-D-ribose 1-diphosphate -> IMP + Diphosphate in the cytoplasm. hypoxanthine phosphoribosyltransferase (Hypoxanthine) (EC 2.4.2.8), encoded by COBRAProtein308 [LCABL_RS13215].
- H2O + IMP <-> 5-Formamido-1-(5-phospho-D-ribosyl)imidazole-4-carboxamide in the cytoplasm. IMP cyclohydrolase (EC 3.5.4.10), encoded by COBRAProtein80 [LCABL_RS09605].
- H2O + IMP + Nicotinamide adenine dinucleotide -> H+ + Nicotinamide adenine dinucleotide - reduced + Xanthosine 5'-phosphate in the cytoplasm. IMP dehydrogenase (EC 1.1.1.205), encoded by COBRAProtein332 [LCABL_RS01030].
- ATP + L-Glutamine + H2O + Xanthosine 5'-phosphate -> AMP + L-Glutamate + GMP + 2 H+ + Diphosphate in the cytoplasm. GMP synthase (glutamine-hydrolysing) (EC 6.3.5.2), encoded by COBRAProtein298 [LCABL_RS10500] or COBRAProtein64 [LCABL_RS11745].
- GMP + H2O -> Guanosine + Phosphate in the cytoplasm. 5'-nucleotidase (GMP) (EC 3.1.3.5), encoded by COBRAProtein474 [LCABL_RS04315].
- Guanosine + H2O -> Guanine + D-Ribose in the cytoplasm. purine nucleosidase (guanosine), encoded by COBRAProtein677 [LCABL_RS01885].
- Guanosine + Phosphate <-> Guanine + alpha-D-Ribose 1-phosphate in the cytoplasm. purine-nucleoside phosphorylase (Guanosine) (EC 2.4.2.1, 2.4.2.15), encoded by COBRAProtein648 [LCABL_RS12340].
- Cytosine + alpha-D-Ribose 1-phosphate <-> Cytidine + Phosphate in the cytoplasm. pyrimidine nucleoside phosphorylase cytosine (EC 2.4.2.2), encoded by COBRAProtein475 [LCABL_RS11635].
- Cytidine + H2O + H+ <-> Ammonium + Uridine in the cytoplasm. cytidine deaminase (EC 3.5.4.5), encoded by COBRAProtein566 [LCABL_RS08460].
- H2O + Uridine -> D-Ribose + Uracil in the cytoplasm. pyrimidine nucleosidase (uridine) (EC 3.2.2.8), encoded by COBRAProtein475 [LCABL_RS11635] or COBRAProtein474 [LCABL_RS04315].
- H2O + N_Ribosylnicotinamide <-> Nicotinamide + D-Ribose in the cytoplasm. N-ribosylnicotinamide ribohydrolase, encoded by COBRAProtein677 [LCABL_RS01885] or COBRAProtein677 [LCABL_RS01885] or COBRAProtein677 [LCABL_RS01885].
- Phosphate + Uridine <-> alpha-D-Ribose 1-phosphate + Uracil in the cytoplasm. pyrimidine nucleoside phosphorylase uracil, encoded by COBRAProtein648 [LCABL_RS12340].
- Adenosine + Phosphate <-> Adenine + alpha-D-Ribose 1-phosphate in the cytoplasm. purine-nucleoside phosphorylase (Adenosine) (EC 2.4.2.1), encoded by COBRAProtein648 [LCABL_RS12340].
- Inosine + Phosphate <-> Hypoxanthine + alpha-D-Ribose 1-phosphate in the cytoplasm. purine-nucleoside phosphorylase (Inosine) (EC 2.4.2.1, 2.4.2.15), encoded by COBRAProtein648 [LCABL_RS12340].
- Phosphate + Xanthosine <-> alpha-D-Ribose 1-phosphate + Xanthine in the cytoplasm. purine-nucleoside phosphorylase (Xanthosine) (EC 2.4.2.-, 2.4.2.1), encoded by COBRAProtein648 [LCABL_RS12340].
- 5-Phospho-alpha-D-ribose 1-diphosphate + Xanthine -> Diphosphate + Xanthosine 5'-phosphate in the cytoplasm. xanthine phosphoribosyltransferase (EC 2.4.2.22), encoded by COBRAProtein536 [LCABL_RS06285].
- H2O + Xanthosine 5'-phosphate -> Phosphate + Xanthosine in the cytoplasm. 5'-nucleotidase (XMP) (EC 3.1.3.5), encoded by COBRAProtein474 [LCABL_RS04315].
- H2O + Xanthosine -> D-Ribose + Xanthine in the cytoplasm. purine nucleosidase (xanthosine), encoded by COBRAProtein677 [LCABL_RS01885].
- ATP + Uridine -> ADP + H+ + UMP in the cytoplasm. uridine kinase ATPUridine (EC 2.7.1.213, 2.7.1.48), encoded by COBRAProtein646 [LCABL_RS09220].
- dTTP + Uridine <-> dTDP + H+ + UMP in the cytoplasm. dTTP uridine 5 phosphotransferase, encoded by COBRAProtein646 [LCABL_RS09220].
- ATP + dTMP <-> ADP + dTDP in the cytoplasm. dTMP kinase (EC 2.7.4.9), encoded by COBRAProtein189 [LCABL_RS11905].
- ATP + dTDP <-> ADP + dTTP in the cytoplasm. nucleoside-diphosphate kinase (ATP:dTDP) (EC 2.7.4.6), encoded by COBRAProtein388 [LCABL_RS04015].
- dTTP + H2O -> dTMP + H+ + Diphosphate in the cytoplasm. Nucleoside triphosphate pyrophosphorylase (dttp) (EC 3.6.1.19), encoded by COBRAProtein398 [LCABL_RS11285] or COBRAProtein397 [LCABL_RS07635].
- dTMP + H2O -> Phosphate + Thymidine in the cytoplasm. 5'-nucleotidase (dTMP) (EC 3.1.3.35, 3.1.3.5, 3.1.3.89), encoded by COBRAProtein474 [LCABL_RS04315].
- ATP + Thymidine -> ADP + dTMP + H+ in the cytoplasm. thymidine kinase (ATP:thymidine) (EC 2.7.1.21), encoded by COBRAProtein190 [LCABL_RS06745].
- GTP + Thymidine -> dTMP + GDP + H+ in the cytoplasm. thymidine kinase (GTP:Thymidine) (EC 2.7.1.21), encoded by COBRAProtein190 [LCABL_RS06745].
- Cytidine + dTTP <-> CMP + dTDP + H+ in the cytoplasm. dTTP cytidine 5 phosphotransferase, encoded by COBRAProtein646 [LCABL_RS09220].
- dCTP + Uridine <-> dCDP + H+ + UMP in the cytoplasm. dCTP uridine 5 phosphotransferase, encoded by COBRAProtein646 [LCABL_RS09220].
- ATP + dCMP <-> ADP + dCDP in the cytoplasm. cytidylate kinase (dCMP) (EC 2.7.4.14), encoded by COBRAProtein157 [LCABL_RS07805].
- ATP + dCDP <-> ADP + dCTP in the cytoplasm. nucleoside-diphosphate kinase (ATP:dCDP) (EC 2.7.4.6), encoded by COBRAProtein388 [LCABL_RS04015].
- dCTP + H2O -> dCMP + H+ + Diphosphate in the cytoplasm. Nucleoside triphosphate pyrophosphorylase (dctp) (EC 3.6.1.19), encoded by COBRAProtein398 [LCABL_RS11285] or COBRAProtein397 [LCABL_RS07635].
- dCMP + H2O + H+ -> dUMP + Ammonium in the cytoplasm. dCMP deaminase (EC 3.5.4.12), encoded by COBRAProtein166 [LCABL_RS08325].
- dUMP + 5,10-Methylenetetrahydrofolate -> 7,8-Dihydrofolate + dTMP in the cytoplasm. thymidylate synthase (EC 2.1.1.45), encoded by COBRAProtein507 [LCABL_RS07850].
- ATP + dUMP -> ADP + dUDP in the cytoplasm. uridylate kinase (dUMP) (EC 2.7.4.9), encoded by COBRAProtein533 [LCABL_RS08785].
- ATP + dUDP <-> ADP + dUTP in the cytoplasm. nucleoside-diphosphate kinase (ATP:dUDP) (EC 2.7.4.6), encoded by COBRAProtein388 [LCABL_RS04015].
- dUTP + H2O -> dUMP + H+ + Diphosphate in the cytoplasm. dUTP diphosphatase (EC 3.6.1.23), encoded by COBRAProtein191 [LCABL_RS12250].
- dUMP + H2O -> Deoxyuridine + Phosphate in the cytoplasm. 2'-Deoxyuridine 5'-monophosphate phosphohydrolase (EC 3.1.3.5, 3.1.3.89), encoded by COBRAProtein474 [LCABL_RS04315].
- ATP + Deoxyuridine -> ADP + dUMP + H+ in the cytoplasm. deoxyuridine kinase (ATP:Deoxyuridine) (EC 2.7.1.21), encoded by COBRAProtein190 [LCABL_RS06745].
- Deoxycytidine + H2O + H+ <-> Deoxyuridine + Ammonium in the cytoplasm. cytidine deaminase (EC 3.5.4.5), encoded by COBRAProtein566 [LCABL_RS08460].
- dUTP + Uridine <-> dUDP + H+ + UMP in the cytoplasm. dUTP uridine 5 phosphotransferase, encoded by COBRAProtein646 [LCABL_RS09220].
- Cytidine + dUTP <-> CMP + dUDP + H+ in the cytoplasm. dUTP cytidine 5 phosphotransferase, encoded by COBRAProtein646 [LCABL_RS09220].
- dGTP + Uridine <-> dGDP + H+ + UMP in the cytoplasm. dGTP uridine 5 phosphotransferase, encoded by COBRAProtein646 [LCABL_RS09220].
- ATP + dGDP <-> ADP + dGTP in the cytoplasm. nucleoside-diphosphate kinase (ATP:dGDP) (EC 2.7.4.6), encoded by COBRAProtein388 [LCABL_RS04015].
- Cytidine + dGTP <-> CMP + dGDP + H+ in the cytoplasm. dGTP cytidine 5 phosphotransferase, encoded by COBRAProtein646 [LCABL_RS09220].
- ATP + dGMP <-> ADP + dGDP in the cytoplasm. deoxyguanylate kinase (dGMP:ATP) (EC 2.7.4.8), encoded by COBRAProtein253 [LCABL_RS09010].
- H2O + UMP -> Phosphate + Uridine in the cytoplasm. 5'-nucleotidase (UMP) (EC 3.1.3.5), encoded by COBRAProtein474 [LCABL_RS04315].
- GTP + Uridine -> GDP + H+ + UMP in the cytoplasm. uridine kinase GTPUridine (EC 2.7.1.48), encoded by COBRAProtein646 [LCABL_RS09220].
- ITP + Uridine -> H+ + IDP + UMP in the cytoplasm. uridine kinase ITPUridine (EC 2.7.1.48), encoded by COBRAProtein646 [LCABL_RS09220].
- ATP + IDP <-> ADP + ITP in the cytoplasm. nucleoside-diphophate kinase (ATP:IDP) (EC 2.7.4.6), encoded by COBRAProtein388 [LCABL_RS04015].
- H2O + ITP -> H+ + IMP + Diphosphate in the cytoplasm. Nucleoside triphosphate pyrophosphorylase (itp) (EC 3.6.1.19), encoded by COBRAProtein398 [LCABL_RS11285] or COBRAProtein397 [LCABL_RS07635].
- H2O + IMP -> Inosine + Phosphate in the cytoplasm. 5'-nucleotidase (IMP) (EC 3.1.3.5, 3.1.3.99), encoded by COBRAProtein474 [LCABL_RS04315].
- H2O + Inosine -> Hypoxanthine + D-Ribose in the cytoplasm. purine nucleosidase (inosine), encoded by COBRAProtein677 [LCABL_RS01885].
- H2O + ITP -> H+ + IDP + Phosphate in the cytoplasm. nucleoside-triphosphatase (ITP) (EC 3.6.1.15), encoded by COBRAProtein587 [LCABL_RS10940].
- Cytidine + ITP -> CMP + H+ + IDP in the cytoplasm. cytidine kinase ITP, encoded by COBRAProtein646 [LCABL_RS09220].
- ATP + Deoxycytidine <-> ADP + dCMP + H+ in the cytoplasm. deoxycytidine kinase, encoded by COBRAProtein646 [LCABL_RS09220].
- dCMP + H2O -> Deoxycytidine + Phosphate in the cytoplasm. 2'-Deoxycytidine 5'-monophosphate phosphohydrolase (EC 3.1.3.5, 3.1.3.89), encoded by COBRAProtein474 [LCABL_RS04315].
- Cytidine + dCTP <-> CMP + dCDP + H+ in the cytoplasm. dCTP cytidine 5 phosphotransferase, encoded by COBRAProtein646 [LCABL_RS09220].
- ATP + Cytidine -> ADP + CMP + H+ in the cytoplasm. cytidine kinase ATP (EC 2.7.1.213, 2.7.1.48), encoded by COBRAProtein646 [LCABL_RS09220].
- Cytidine + GTP -> CMP + GDP + H+ in the cytoplasm. cytidine kinase GTP (EC 2.7.1.213, 2.7.1.48), encoded by COBRAProtein646 [LCABL_RS09220].
- Cytidine + dATP <-> CMP + dADP + H+ in the cytoplasm. dATP cytidine 5 phosphotransferase, encoded by COBRAProtein646 [LCABL_RS09220].
- Cytidine + UTP <-> CMP + H+ + UDP in the cytoplasm. UTP cytidine 5 phosphotransferase, encoded by COBRAProtein646 [LCABL_RS09220].
- ATP + CMP <-> ADP + CDP in the cytoplasm. cytidylate kinase (CMP) (EC 2.7.4.14), encoded by COBRAProtein157 [LCABL_RS07805].
- ATP + CDP <-> ADP + CTP in the cytoplasm. nucleoside-diphosphate kinase (ATP:CDP) (EC 2.7.4.6), encoded by COBRAProtein388 [LCABL_RS04015].
- CTP + H2O -> CMP + H+ + Diphosphate in the cytoplasm. Nucleoside triphosphate pyrophosphorylase (ctp) (EC 3.6.1.19), encoded by COBRAProtein398 [LCABL_RS11285] or COBRAProtein397 [LCABL_RS07635].
- CTP + Reduced thioredoxin -> dCTP + H2O + Oxidized thioredoxin in the cytoplasm. ribonucleoside-triphosphate reductase (CTP) (EC 1.17.4.2), encoded by COBRAProtein483 [LCABL_RS04060] or COBRAProtein121 [LCABL_RS00620].
- CTP + H2O -> CDP + H+ + Phosphate in the cytoplasm. nucleoside-triphosphatase (CTP) (EC 3.6.1.15), encoded by COBRAProtein587 [LCABL_RS10940].
- CDP + Reduced thioredoxin -> dCDP + H2O + Oxidized thioredoxin in the cytoplasm. ribonucleoside-diphosphate reductase (CDP) (EC 1.17.4.1), encoded by COBRAProtein482 [LCABL_RS08265] and COBRAProtein481 [LCABL_RS08260].
- CMP + H2O + H+ -> Ammonium + UMP in the cytoplasm. dCMP deaminase (CMP) (EC 3.5.4.12), encoded by COBRAProtein166 [LCABL_RS08325].
- (S)-Dihydroorotate + H2O <-> N-Carbamoyl-L-aspartate + H+ in the cytoplasm. dihydroorotase (EC 3.5.2.3), encoded by COBRAProtein182 [LCABL_RS09535] or COBRAProtein181 [LCABL_RS08190].
- ATP + GTP -> AMP + Guanosine 3'-diphosphate 5'-triphosphate + H+ in the cytoplasm. GTP diphosphokinase (EC 2.7.6.5), encoded by COBRAProtein307 [LCABL_RS05005].
- Guanosine 3'-diphosphate 5'-triphosphate + H2O -> H+ + Phosphate + Guanosine 3',5'-bis(diphosphate) in the cytoplasm. guanosine 3'-diphosphate 5'-triphosphate 5'-phosphohydrolase (EC 3.6.1.40), encoded by COBRAProtein440 [LCABL_RS07995] or COBRAProtein194 [LCABL_RS13585] or COBRAProtein195 [LCABL_RS13595].
- ATP + GDP <-> ADP + GTP in the cytoplasm. nucleoside-diphosphate kinase (ATP:GDP) (EC 2.7.4.6), encoded by COBRAProtein388 [LCABL_RS04015].
- ATP + UDP <-> ADP + UTP in the cytoplasm. nucleoside-diphosphate kinase (ATP:UDP) (EC 2.7.4.6), encoded by COBRAProtein388 [LCABL_RS04015].
- ATP + Ammonium + UTP -> ADP + CTP + 2 H+ + Phosphate in the cytoplasm. CTP synthase (NH3) (EC 6.3.4.2), encoded by COBRAProtein147 [LCABL_RS13370].
- ATP + L-Glutamine + H2O + UTP -> ADP + CTP + L-Glutamate + 2 H+ + Phosphate in the cytoplasm. CTP synthase (glutamine) (EC 6.3.4.2), encoded by COBRAProtein147 [LCABL_RS13370].
- H2O + UTP -> H+ + Diphosphate + UMP in the cytoplasm. Nucleoside triphosphate pyrophosphorylase (utp) (EC 3.6.1.19), encoded by COBRAProtein398 [LCABL_RS11285] or COBRAProtein397 [LCABL_RS07635].
- Reduced thioredoxin + UTP -> dUTP + H2O + Oxidized thioredoxin in the cytoplasm. ribonucleoside-triphosphate reductase (UTP) (EC 1.17.4.2), encoded by COBRAProtein483 [LCABL_RS04060] or COBRAProtein121 [LCABL_RS00620].
- GTP + H2O -> GDP + H+ + Phosphate in the cytoplasm. GTP hydrolase (EC 3.6.1.15), encoded by COBRAProtein395 [LCABL_RS07675] or COBRAProtein394 [LCABL_RS07610] or COBRAProtein396 [LCABL_RS10590].
- H2O + XTP -> H+ + Diphosphate + Xanthosine 5'-phosphate in the cytoplasm. Nucleoside triphosphate pyrophosphorylase (xtp) (EC 3.6.1.19), encoded by COBRAProtein398 [LCABL_RS11285] or COBRAProtein397 [LCABL_RS07635].
- GTP + H2O -> GMP + H+ + Diphosphate in the cytoplasm. Nucleoside triphosphate pyrophosphorylase (gtp) (EC 3.6.1.19), encoded by COBRAProtein398 [LCABL_RS11285] or COBRAProtein397 [LCABL_RS07635].
- ATP + H2O -> AMP + H+ + Diphosphate in the cytoplasm. Nucleoside triphosphate pyrophosphorylase (atp) (EC 3.6.1.19), encoded by COBRAProtein398 [LCABL_RS11285] or COBRAProtein397 [LCABL_RS07635].
- H+ + Orotidine 5'-phosphate -> CO2 + UMP in the cytoplasm. orotidine-5'-phosphate decarboxylase (EC 4.1.1.23), encoded by COBRAProtein403 [LCABL_RS08170].
- ATP + N2-Formyl-N1-(5-phospho-D-ribosyl)glycinamide + L-Glutamine + H2O -> ADP + 2-(Formamido)-N1-(5-phospho-D-ribosyl)acetamidine + L-Glutamate + 2 H+ + Phosphate in the cytoplasm. phosphoribosylformylglycinamidine synthase (EC 6.3.5.3), encoded by COBRAProtein452 [LCABL_RS09625] and COBRAProtein453 [LCABL_RS09630] and COBRAProtein454 [LCABL_RS09635].
- ATP + 2-(Formamido)-N1-(5-phospho-D-ribosyl)acetamidine -> ADP + 5-amino-1-(5-phospho-D-ribosyl)imidazole + H+ + Phosphate in the cytoplasm. phosphoribosylaminoimidazole synthetase (EC 6.3.3.1), encoded by COBRAProtein448 [LCABL_RS09615].
- 5-amino-1-(5-phospho-D-ribosyl)imidazole + CO2 -> 5-amino-1-(5-phospho-D-ribosyl)imidazole-4-carboxylate + H+ in the cytoplasm. phosphoribosylaminoimidazole carboxylase (EC 4.1.1.21), encoded by (COBRAProtein82 [LCABL_RS09645] and COBRAProtein83 [LCABL_RS09650]) or (COBRAProtein81 [LCABL_RS06295] and COBRAProtein83 [LCABL_RS09650]).
- 5-amino-1-(5-phospho-D-ribosyl)imidazole-4-carboxylate + L-Aspartate + ATP <-> (S)-2-[5-Amino-1-(5-phospho-D-ribosyl)imidazole-4-carboxamido]succinate + ADP + H+ + Phosphate in the cytoplasm. phosphoribosylaminoimidazolesuccinocarboxamide synthase (EC 6.3.2.6), encoded by COBRAProtein450 [LCABL_RS09640].
- (S)-2-[5-Amino-1-(5-phospho-D-ribosyl)imidazole-4-carboxamido]succinate -> 5-Amino-1-(5-Phospho-D-ribosyl)imidazole-4-carboxamide + Fumarate in the cytoplasm. adenylosuccinate lyase (EC 4.3.2.2), encoded by COBRAProtein74 [LCABL_RS06300].
- 5-amino-1-(5-phospho-D-ribosyl)imidazole + ATP + Bicarbonate -> 5-phosphoribosyl-5-carboxyaminoimidazole + ADP + 2 H+ + Phosphate in the cytoplasm. 5-amino-1-(5-phospho-D-ribosyl)imidazole:carbon-dioxide ligase (ADP-forming) (EC 6.3.4.18), encoded by COBRAProtein82 [LCABL_RS09645].
- 5-phosphoribosyl-5-carboxyaminoimidazole -> 5-amino-1-(5-phospho-D-ribosyl)imidazole-4-carboxylate in the cytoplasm. 5-carboxyamino-1-(5-phospho-D-ribosyl)imidazole carboxymutase (EC 5.4.99.18), encoded by COBRAProtein83 [LCABL_RS09650].
- ADP + Reduced thioredoxin -> dADP + H2O + Oxidized thioredoxin in the cytoplasm. ribonucleoside-diphosphate reductase (ADP) (EC 1.17.4.1), encoded by COBRAProtein482 [LCABL_RS08265] and COBRAProtein481 [LCABL_RS08260].
- GDP + Reduced thioredoxin -> dGDP + H2O + Oxidized thioredoxin in the cytoplasm. ribonucleoside-diphosphate reductase (GDP) (EC 1.17.4.1), encoded by COBRAProtein482 [LCABL_RS08265] and COBRAProtein481 [LCABL_RS08260].
- Reduced thioredoxin + UDP -> dUDP + H2O + Oxidized thioredoxin in the cytoplasm. ribonucleoside-diphosphate reductase (UDP) (EC 1.17.4.1), encoded by COBRAProtein482 [LCABL_RS08265] and COBRAProtein481 [LCABL_RS08260].
- ATP + Reduced thioredoxin -> dATP + H2O + Oxidized thioredoxin in the cytoplasm. ribonucleoside-triphosphate reductase (ATP) (EC 1.17.4.2), encoded by COBRAProtein483 [LCABL_RS04060] or COBRAProtein121 [LCABL_RS00620].
- GTP + Reduced thioredoxin -> dGTP + H2O + Oxidized thioredoxin in the cytoplasm. ribonucleoside-triphosphate reductase (GTP) (EC 1.17.4.2), encoded by COBRAProtein483 [LCABL_RS04060] or COBRAProtein121 [LCABL_RS00620].
- 2 ATP + Bicarbonate + Ammonium -> 2 ADP + Carbamoyl phosphate + 2 H+ + Phosphate in the cytoplasm. carbamoyl-phosphate synthase (EC 6.3.5.5), encoded by COBRAProtein123 [LCABL_RS08180] and COBRAProtein124 [LCABL_RS08185].
- CMP + H2O -> Cytidine + Phosphate in the cytoplasm. 5'-nucleotidase (CMP) (EC 3.1.3.5, 3.1.3.91), encoded by COBRAProtein474 [LCABL_RS04315].
- AMP + H2O -> Adenosine + Phosphate in the cytoplasm. 5'-nucleotidase (AMP) (EC 3.1.3.5), encoded by COBRAProtein474 [LCABL_RS04315].
- Adenosine + H2O + H+ -> Inosine + Ammonium in the cytoplasm. Adenosine deaminase (EC 3.5.4.4), encoded by COBRAProtein62 [LCABL_RS11935].
- Adenosine + H2O -> Adenine + D-Ribose in the cytoplasm. purine nucleosidase (adenosine), encoded by COBRAProtein677 [LCABL_RS01885].
- ATP + Deoxyguanosine -> ADP + dGMP + H+ in the cytoplasm. deoxyguanosine kinase (EC 2.7.1.77), encoded by COBRAProtein158 [LCABL_RS06985].
- dGMP + H2O -> Deoxyguanosine + Phosphate in the cytoplasm. 2'-Deoxyguanosine 5'-monophosphate phosphohydrolase (EC 3.1.3.5, 3.1.3.89), encoded by COBRAProtein474 [LCABL_RS04315].
- ATP + DIDP; 2'-deoxyinosine-5'-diphosphate(3-) -> ADP + dITP in the cytoplasm. ATP:nucleoside-diphosphate phosphatransferase (EC 2.7.4.6), encoded by COBRAProtein388 [LCABL_RS04015].
- dITP + H2O -> DIDP; 2'-deoxyinosine-5'-diphosphate(3-) + H+ + Phosphate in the cytoplasm. nucleoside-triphosphatase (dITP) (EC 3.6.1.15), encoded by COBRAProtein587 [LCABL_RS10940].

Subsystem: Purine and pyrimidine metabolism